Pathway figure: TIGIT pathway
Paper: Tim-3, Lag-3, and TIGIT. Nicole Joller, et al. Curr Top Microbiol Immunol. ;410:127-156. PMC5902028, F2
Candidate Homo sapiens genes, from OCR of the figure and alias matching: APC, CD226, TIGIT, CD96, LCK, FYN, GRB2

Caption: TIGIT pathway. a TIGIT forms part of a complex network where TIGIT, the co-stimulatory receptor CD226, and the co-inhibitory receptors CD96 and CD112R are expressed on T and NK cells and their ligands CD155 and CD112 are expressed on APCs and in tissue. TIGIT is composed of an extracellular IgV domain and a cytoplasmic tail containing an ITIM and ITT-like motif. b Upon ligand binding, the ITIM and ITT-like motifs in the TIGIT tail are phosphorylated and recruit SHIP1 via the adaptor proteins Grb2 or β-arrestin. SHIP1 inhibits signaling through the MAPK, NFκB, and Akt pathways, thus inhibiting activation
